# Bucillamine (JP18/INN)
KEGG drug D01809
Also called: Bucilant (TN)

[Properties]
* Formula: C7H13NO3S2
* Exact mass: 223.0337
* Mol weight: 223.32

[Efficacy]
* Antirheumatic

[Class]
* Anti-inflammatory
* DG01985  Disease modifying anti-rheumatic drug (DMARD)

[Classification]
* Anatomical Therapeutic Chemical (ATC) classification > M MUSCULO-SKELETAL SYSTEM > M01 ANTIINFLAMMATORY AND ANTIRHEUMATIC PRODUCTS > M01C SPECIFIC ANTIRHEUMATIC AGENTS > M01CC Penicillamine and similar agents > M01CC02 Bucillamine
* Therapeutic category of drugs in Japan > 4  Agents affecting cellular function > 44  Allergic agents > 442  Stimulation therapy agents > 4420  Stimulation therapy agents
* Drug groups > Anti-inflammatory > DG01985  Disease modifying anti-rheumatic drug (DMARD)
* Drug classes > Antirheumatic agent > DG01985  Disease modifying anti-rheumatic drug (DMARD)
* Drugs listed in the Japanese Pharmacopoeia > Chemicals

[Comment]
* Therapeutic category: 4420
* ATC code: M01CC02
* Product: D01809<JP>

[Cross-references]
* CAS: 65002-17-7
* PubChem: 7848871
* LigandBox: D01809
* NIKKAJI: J22.800A
